4-hydroxyphenylnonadecanoyl-PKS15 (cpd36684) in ModelSEED biochemistry

formula C39H66N3O10PR2S, charge 0; SMILES *[NH2+][C@@H](COP(=O)([O-])OCC(C)(C)[C@@H](O)C(=O)NCCC(=O)NCCSC(=O)CCCCCCCCCCCCCCCCCCc1ccc(O)cc1)C(*)=O

Synonyms: 19-(4-hydroxyphenyl)nonadecanoyl-[PKS15/1]

MetaCyc 4-hydroxyphenylnonadecanoyl-PKS15

Formed in:
- 18 NADPH + 27 H+ + 9 Malonyl-CoA + 4-Hydroxybenzoyl-pks15 <=> 9 H2O + 18 NADP + 9 CoA + 9 CO2 + 4-hydroxyphenylnonadecanoyl-PKS15 (rxn42040, EC 2.3.1.261)
Consumed in:
- H2O + 4-hydroxyphenylnonadecanoyl-PKS15 <=> H+ + ACP + 19-(4-hydroxyphenyl)nonadecanoate (rxn48373)